dechloro-dehydrogriseofulvin (cpd34003) in ModelSEED biochemistry

formula C17H16O6, charge 0, mass 316.31; SMILES COC1=CC(=O)C=C(C)[C@]12Oc1cc(OC)cc(OC)c1C2=O; InChIKey CHQXBZFVCIIBRO-KRWDZBQOSA-N

MetaCyc CPD-17800

Formed in:
- S-Adenosyl-L-methionine + desmethyl-dehydro-dechlorogriseofulvin <=> S-Adenosyl-homocysteine + H+ + dechloro-dehydrogriseofulvin (rxn41187)
Consumed in:
- NADPH + H+ + dechloro-dehydrogriseofulvin <=> NADP + dechlorogriseofulvin (rxn47489)